Ptpn5 (protein tyrosine phosphatase, non-receptor type 5)
Mus musculus, PhosphoSitePlus regulatory sites

Protein type: EC 3.1.3.48; Membrane protein, multi-pass; Motility/polarity/chemotaxis; PHOSPHATASE; Protein phosphatase, tyrosine (non-receptor)
UniProt: P54830

Modified sites with a known effect (1):
- S221 phosphorylation: GLQERRGsNVSLTLD | function: molecular association, regulation; enzymatic activity, inhibited; phosphorylation | protein binding: ERK1 (disrupted); ERK2 (disrupted) | PMID 25583483; 25689923
